Equation: UDP-N-acetyl-alpha-D-muramoyl-L-alanyl-D-glutamate + meso-2,6-diaminopimelate + ATP = UDP-N-acetyl-alpha-D-muramoyl-L-alanyl-gamma-D-glutamyl-meso-2,6-diaminopimelate + ADP + phosphate + H(+)
Participants:
- UDP-N-acetyl-alpha-D-muramoyl-L-alanyl-D-glutamate [UDP-N-acetyl-α-D-muramoyl-L-alanyl-D-glutamate(4−)]: CHEBI:83900; formula C28H39N5O23P2, charge -4; SMILES CC(=O)N[C@H]1[C@@H](OP(=O)([O-])OP(=O)([O-])OC[C@H]2O[C@@H](n3ccc(=O)[nH]c3=O)[C@H](O)[C@@H]2O)O[C@H](CO)[C@@H](O)[C@@H]1O[C@H](C)C(=O)N[C@@H](C)C(=O)N[C@H](CCC(=O)[O-])C(=O)[O-]
- meso-2,6-diaminopimelate [meso-2,6-diaminopimelic acid dizwitterion]: CHEBI:57791; formula C7H14N2O4, charge 0; SMILES [NH3+][C@H](CCC[C@H]([NH3+])C(=O)[O-])C(=O)[O-]
- ATP [ATP(4−)]: CHEBI:30616; formula C10H12N5O13P3, charge -4; SMILES Nc1ncnc2c1ncn2[C@@H]1O[C@H](COP(=O)([O-])OP(=O)([O-])OP(=O)([O-])[O-])[C@@H](O)[C@H]1O
- UDP-N-acetyl-alpha-D-muramoyl-L-alanyl-gamma-D-glutamyl-meso-2,6-diaminopimelate [UDP-N-acetyl-α-D-muramoyl-L-alanyl-D-γ-glutamyl-meso-2,6-diaminoheptanedioate(4−)]: CHEBI:83905; formula C35H51N7O26P2, charge -4; SMILES CC(=O)N[C@H]1[C@@H](OP(=O)([O-])OP(=O)([O-])OC[C@H]2O[C@@H](n3ccc(=O)[nH]c3=O)[C@H](O)[C@@H]2O)O[C@H](CO)[C@@H](O)[C@@H]1O[C@H](C)C(=O)N[C@@H](C)C(=O)N[C@H](CCC(=O)N[C@@H](CCC[C@@H]([NH3+])C(=O)[O-])C(=O)[O-])C(=O)[O-]
- ADP [ADP(3−)]: CHEBI:456216; formula C10H12N5O10P2, charge -3; SMILES Nc1ncnc2c1ncn2[C@@H]1O[C@H](COP(=O)([O-])OP(=O)([O-])[O-])[C@@H](O)[C@H]1O
- phosphate [hydrogenphosphate]: CHEBI:43474; formula HO4P, charge -2; SMILES O=P([O-])([O-])O
- H(+) [hydron]: CHEBI:15378; formula H, charge 1; SMILES [H+]
Reaction SMILES (left to right): CC(=O)N[C@H]1[C@@H](OP(=O)([O-])OP(=O)([O-])OC[C@H]2O[C@@H](N3C=CC(=O)NC3=O)[C@H](O)[C@@H]2O)O[C@H](CO)[C@@H](O)[C@@H]1O[C@H](C)C(=O)N[C@@H](C)C(=O)N[C@H](CCC(=O)[O-])C(=O)[O-].[NH3+][C@H](CCC[C@H]([NH3+])C(=O)[O-])C(=O)[O-].NC1=NC=NC2=C1N=CN2[C@@H]1O[C@H](COP(=O)([O-])OP(=O)([O-])OP(=O)([O-])[O-])[C@@H](O)[C@H]1O>>CC(=O)N[C@H]1[C@@H](OP(=O)([O-])OP(=O)([O-])OC[C@H]2O[C@@H](N3C=CC(=O)NC3=O)[C@H](O)[C@@H]2O)O[C@H](CO)[C@@H](O)[C@@H]1O[C@H](C)C(=O)N[C@@H](C)C(=O)N[C@H](CCC(=O)N[C@@H](CCC[C@@H]([NH3+])C(=O)[O-])C(=O)[O-])C(=O)[O-].NC1=NC=NC2=C1N=CN2[C@@H]1O[C@H](COP(=O)([O-])OP(=O)([O-])[O-])[C@@H](O)[C@H]1O.O=P([O-])([O-])O.[H+]
Status: approved, chemically balanced.

Enzymes curated in Swiss-Prot (148 proteins, 147 organisms):
- Bacillus cereus (strain ATCC 14579 / DSM 31 / CCUG 7414 / JCM 2152 / NBRC 15305 / NCIMB 9373 / NCTC 2599 / NRRL B-3711): murE (Q819Q0; experimental; PMID:4967958)
- Escherichia coli (strain K12): murE (P22188; experimental; PMID:11124264, PMID:2269304)
- Acidovorax sp. (strain JS42): murE (A1WC11; by sequence model)
- Actinobacillus pleuropneumoniae serotype 5b (strain L20): murE (A3MY85; by sequence model)
- Agrobacterium fabrum (strain C58 / ATCC 33970) (Agrobacterium tumefaciens (strain C58)): murE (Q8UDM3; by sequence model)
- Alcanivorax borkumensis (strain ATCC 700651 / DSM 11573 / NCIMB 13689 / SK2): murE (Q0VS07; by sequence model)
- Alkalilimnicola ehrlichii (strain ATCC BAA-1101 / DSM 17681 / MLHE-1): murE (Q0A6J7; by sequence model)
- Alkaliphilus metalliredigens (strain QYMF): murE (A6TS66; by sequence model)
- Alkaliphilus oremlandii (strain OhILAs) (Clostridium oremlandii (strain OhILAs)): murE (A8MH31; by sequence model)
- Anaplasma marginale (strain St. Maries): murE (Q5PBF1; by sequence model)
- Aquifex aeolicus (strain VF5): murE (O67631; by sequence model)
- Bacillus anthracis: murE (Q81WC7; by sequence model)
- Bacillus licheniformis (strain ATCC 14580 / DSM 13 / JCM 2505 / CCUG 7422 / NBRC 12200 / NCIMB 9375 / NCTC 10341 / NRRL NRS-1264 / Gibson 46): murE (Q65JY4; by sequence model)
- Bacillus subtilis (strain 168): murE (Q03523; by sequence model)
- Bacillus velezensis (strain DSM 23117 / BGSC 10A6 / LMG 26770 / FZB42) (Bacillus amyloliquefaciens subsp. plantarum): murE (A7Z4E1; by sequence model)
- Bacteroides fragilis (strain ATCC 25285 / DSM 2151 / CCUG 4856 / JCM 11019 / LMG 10263 / NCTC 9343 / Onslow / VPI 2553 / EN-2): murE (Q5LIJ3; by sequence model)
- Bacteroides fragilis (strain YCH46): murE (Q64ZL7; by sequence model)
- Bacteroides thetaiotaomicron (strain ATCC 29148 / DSM 2079 / JCM 5827 / CCUG 10774 / NCTC 10582 / VPI-5482 / E50): murE (Q8A254; by sequence model)
- Blochmanniella floridana: murE (Q7VQJ2; by sequence model)
- Bradyrhizobium diazoefficiens (strain JCM 10833 / BCRC 13528 / IAM 13628 / NBRC 14792 / USDA 110): murE (Q89FU2; by sequence model)
- Brucella melitensis biotype 1 (strain ATCC 23456 / CCUG 17765 / NCTC 10094 / 16M): murE (Q8YI71; by sequence model)
- Brucella suis biovar 1 (strain 1330): murE (Q8FZP0; by sequence model)
- Buchnera aphidicola subsp. Acyrthosiphon pisum (strain APS) (Acyrthosiphon pisum symbiotic bacterium): murE (P57316; by sequence model)
- Buchnera aphidicola subsp. Baizongia pistaciae (strain Bp): murE (P59419; by sequence model)
- Buchnera aphidicola subsp. Schizaphis graminum (strain Sg): murE (O85298; by sequence model)
- Caldanaerobacter subterraneus subsp. tengcongensis (strain DSM 15242 / JCM 11007 / NBRC 100824 / MB4) (Thermoanaerobacter tengcongensis): murE (Q8R9G2; by sequence model)
- Campylobacter jejuni subsp. jejuni serotype O:2 (strain ATCC 700819 / NCTC 11168): murE (O69290; by sequence model)
- Caulobacter vibrioides (strain ATCC 19089 / CIP 103742 / CB 15) (Caulobacter crescentus): murE (Q9A595; by sequence model)
- Chelativorans sp. (strain BNC1): murE (Q11GS0; by sequence model)
- Chlamydia abortus (strain DSM 27085 / S26/3) (Chlamydophila abortus): murE (Q5L6B2; by sequence model)
- Chlamydia caviae (strain ATCC VR-813 / DSM 19441 / 03DC25 / GPIC) (Chlamydophila caviae): murE (Q823N2; by sequence model)
- Chlamydia felis (strain Fe/C-56) (Chlamydophila felis): murE (Q253Y4; by sequence model)
- Chlamydia muridarum (strain MoPn / Nigg): murE (Q9PKC6; by sequence model)
- Chlamydia pneumoniae (Chlamydophila pneumoniae): murE (Q9Z8C5; by sequence model)
- Chlamydia trachomatis serovar A (strain ATCC VR-571B / DSM 19440 / HAR-13): murE (Q3KM93; by sequence model)
- Chlamydia trachomatis serovar D (strain ATCC VR-885 / DSM 19411 / UW-3/Cx): murE (O84271; by sequence model)
- Chlorobaculum tepidum (strain ATCC 49652 / DSM 12025 / NBRC 103806 / TLS) (Chlorobium tepidum): murE (Q8KGC9; by sequence model)
- Chlorobium phaeobacteroides (strain DSM 266 / SMG 266 / 2430): murE (A1BJY3; by sequence model)
- Chromobacterium violaceum (strain ATCC 12472 / DSM 30191 / JCM 1249 / CCUG 213 / NBRC 12614 / NCIMB 9131 / NCTC 9757 / MK): murE (Q7NPZ4; by sequence model)
- Clostridioides difficile (strain 630) (Peptoclostridium difficile): murE (Q182Z8; by sequence model)
- Clostridium acetobutylicum (strain ATCC 824 / DSM 792 / JCM 1419 / IAM 19013 / LMG 5710 / NBRC 13948 / NRRL B-527 / VKM B-1787 / 2291 / W): murE2 (Q97FC1; by sequence model); murE1 (Q97H84; by sequence model)
- Clostridium botulinum (strain ATCC 19397 / Type A): murE (A7FTY1; by sequence model)
- Clostridium botulinum (strain Hall / ATCC 3502 / NCTC 13319 / Type A): murE (A5I1T6; by sequence model)
- Clostridium perfringens (strain 13 / Type A): murE (Q8XJ99; by sequence model)
- Clostridium tetani (strain Massachusetts / E88): murE (Q894B7; by sequence model)
- Corynebacterium efficiens (strain DSM 44549 / YS-314 / AJ 12310 / JCM 11189 / NBRC 100395): murE (Q8FNT5; by sequence model)
- Corynebacterium glutamicum (strain ATCC 13032 / DSM 20300 / JCM 1318 / BCRC 11384 / CCUG 27702 / LMG 3730 / NBRC 12168 / NCIMB 10025 / NRRL B-2784 / 534): murE (Q8NNN0; by sequence model)
- Coxiella burnetii (strain RSA 493 / Nine Mile phase I): murE (Q83F28; by sequence model)
- Cytophaga hutchinsonii (strain ATCC 33406 / DSM 1761 / CIP 103989 / NBRC 15051 / NCIMB 9469 / D465): murE (Q11RG9; by sequence model)
- Drechslerella dactyloides (Nematode-trapping fungus) (Arthrobotrys dactyloides): MurE (A0AAD6J5K1; by similarity)
- Ectopseudomonas mendocina (strain ymp) (Pseudomonas mendocina): murE (A4XQR9; by sequence model)
- Enterobacter sp. (strain 638): murE (A4W6I8; by sequence model)
- Escherichia coli O157:H7: murE (Q8X9Z2; by sequence model)
- Escherichia coli O6:H1 (strain CFT073 / ATCC 700928 / UPEC): murE (Q8FL67; by sequence model)
- Fusobacterium nucleatum subsp. nucleatum (strain ATCC 25586 / DSM 15643 / BCRC 10681 / CIP 101130 / JCM 8532 / KCTC 2640 / LMG 13131 / VPI 4355): murE (Q8R635; by sequence model)
- Geobacillus kaustophilus (strain HTA426): murE (Q5L0Y0; by sequence model)
- Geobacillus thermodenitrificans (strain NG80-2): murE (A4IM04; by sequence model)
- Geobacter metallireducens (strain ATCC 53774 / DSM 7210 / GS-15): murE (Q39YM4; by sequence model)
- Geobacter sulfurreducens (strain ATCC 51573 / DSM 12127 / PCA): murE (Q748D2; by sequence model)
- Gloeobacter violaceus (strain ATCC 29082 / PCC 7421): murE (Q7NFN2; by sequence model)
- Haemophilus ducreyi (strain 35000HP / ATCC 700724): murE (Q7VP59; by sequence model)
- Haemophilus influenzae (strain 86-028NP): murE (Q4QLG3; by sequence model)
- Haemophilus influenzae (strain ATCC 51907 / DSM 11121 / KW20 / Rd): murE (P45060; by sequence model)
- Haemophilus influenzae (strain PittEE): murE (A5UCX3; by sequence model)
- Haemophilus influenzae (strain PittGG): murE (A5UIQ7; by sequence model)
- Halalkalibacterium halodurans (strain ATCC BAA-125 / DSM 18197 / FERM 7344 / JCM 9153 / C-125) (Bacillus halodurans): murE (Q9K9S4; by sequence model)
- Helicobacter hepaticus (strain ATCC 51449 / 3B1): murE (Q7VF14; by sequence model)
- Helicobacter pylori (strain ATCC 700392 / 26695) (Campylobacter pylori): murE (O26027; by sequence model)
- Helicobacter pylori (strain J99 / ATCC 700824) (Campylobacter pylori J99): murE (Q9ZJC6; by sequence model)
- Histophilus somni (strain 129Pt) (Haemophilus somnus): murE (Q0I1D8; by sequence model)
- Janthinobacterium sp. (strain Marseille) (Minibacterium massiliensis): murE (A6T2G3; by sequence model)
- Lactiplantibacillus plantarum (strain ATCC BAA-793 / NCIMB 8826 / WCFS1) (Lactobacillus plantarum): murE (Q88Y23; by sequence model)
- Lawsonia intracellularis (strain PHE/MN1-00): murE (Q1MPC4; by sequence model)
- Leptospira borgpetersenii serovar Hardjo-bovis (strain JB197): murE (Q04V91; by sequence model)
- Leptospira borgpetersenii serovar Hardjo-bovis (strain L550): murE (Q04Y85; by sequence model)
- Leptospira interrogans serogroup Icterohaemorrhagiae serovar Lai (strain 56601): murE (Q8F4J4; by sequence model)
- Leptospira interrogans serogroup Icterohaemorrhagiae serovar copenhageni (strain Fiocruz L1-130): murE (Q72R81; by sequence model)
- Listeria innocua serovar 6a (strain ATCC BAA-680 / CLIP 11262): murE (Q929X9; by sequence model)
- Listeria monocytogenes serotype 4b (strain F2365): murE (Q71XX5; by sequence model)
- Listeria monocytogenes serovar 1/2a (strain ATCC BAA-679 / EGD-e): murE (Q8Y5L9; by sequence model)
- Mesorhizobium japonicum (strain LMG 29417 / CECT 9101 / MAFF 303099) (Mesorhizobium loti (strain MAFF 303099)): murE (Q98KA8; by sequence model)
- Mycobacterium avium (strain 104): murE (A0QF47; by sequence model)
- Mycobacterium bovis (strain ATCC BAA-935 / AF2122/97): murE (P65478; by sequence model)
- Mycobacterium leprae (strain TN): murE (O69557; by sequence model)
- Mycobacterium tuberculosis (strain ATCC 25618 / H37Rv): murE (P9WJL3; by sequence model)
- Mycobacterium tuberculosis (strain CDC 1551 / Oshkosh): murE (P9WJL2; by sequence model)
- Mycolicibacterium paratuberculosis (strain ATCC BAA-968 / K-10) (Mycobacterium paratuberculosis): murE (Q73YQ3; by sequence model)
- Neisseria meningitidis serogroup A / serotype 4A (strain DSM 15465 / Z2491): murE (Q9JSZ0; by sequence model)
- Neisseria meningitidis serogroup B (strain ATCC BAA-335 / MC58): murE (Q9K0Y9; by sequence model)
- Nitrosomonas europaea (strain ATCC 19718 / CIP 103999 / KCTC 2705 / NBRC 14298): murE (Q82VS8; by sequence model)
- Nostoc sp. (strain PCC 7120 / SAG 25.82 / UTEX 2576): murE (Q8YWF0; by sequence model)
- Oceanobacillus iheyensis (strain DSM 14371 / CIP 107618 / JCM 11309 / KCTC 3954 / HTE831): murE1 (Q8CZE6)
- Parabacteroides distasonis (strain ATCC 8503 / DSM 20701 / CIP 104284 / JCM 5825 / NCTC 11152): murE (A6LEU7; by sequence model)
- Parasynechococcus marenigrum (strain WH8102): murE (Q7U5L3; by sequence model)
- Pasteurella multocida (strain Pm70): murE (P57815; by sequence model)
- Pectobacterium atrosepticum (strain SCRI 1043 / ATCC BAA-672) (Erwinia carotovora subsp. atroseptica): murE (Q6D0H8; by sequence model)
- Phocaeicola vulgatus (strain ATCC 8482 / DSM 1447 / JCM 5826 / CCUG 4940 / NBRC 14291 / NCTC 11154) (Bacteroides vulgatus): murE (A6L075; by sequence model)
- Photorhabdus laumondii subsp. laumondii (strain DSM 15139 / CIP 105565 / TT01) (Photorhabdus luminescens subsp. laumondii): murE (Q7N142; by sequence model)
- Porphyromonas gingivalis (strain ATCC BAA-308 / W83): murE (Q7MWM7; by sequence model)
- Prochlorococcus marinus (strain MIT 9313): murE (Q7V8U6; by sequence model)
- Prochlorococcus marinus (strain NATL1A): murE (A2C0L8; by sequence model)
- Prochlorococcus marinus (strain NATL2A): murE (Q46LZ6; by sequence model)
- Prochlorococcus marinus (strain SARG / CCMP1375 / SS120): murE (Q7VDG4; by sequence model)
- Prochlorococcus marinus subsp. pastoris (strain CCMP1986 / NIES-2087 / MED4): murE (Q7V2Q8; by sequence model)
- Pseudomonas aeruginosa (strain ATCC 15692 / DSM 22644 / CIP 104116 / JCM 14847 / LMG 12228 / 1C / PRS 101 / PAO1): murE (Q59650; by sequence model)
- Pseudomonas putida (strain ATCC 47054 / DSM 6125 / CFBP 8728 / NCIMB 11950 / KT2440): murE (Q88N81; by sequence model)
- Pseudomonas syringae pv. tomato (strain ATCC BAA-871 / DC3000): murE (Q87WY0; by sequence model)
- Ralstonia nicotianae (strain ATCC BAA-1114 / GMI1000) (Ralstonia solanacearum): murE (Q8XVI2; by sequence model)
- Rhizobium meliloti (strain 1021) (Ensifer meliloti) (Sinorhizobium meliloti): murE (Q92NL6; by sequence model)
- Rickettsia bellii (strain RML369-C): murE (Q1RI81; by sequence model)
- Rickettsia conorii (strain ATCC VR-613 / Malish 7): murE (Q92H59; by sequence model)
- Rickettsia felis (strain ATCC VR-1525 / URRWXCal2) (Rickettsia azadi): murE (Q4UMI9; by sequence model)
- Rickettsia montanensis: murE (Q9AKP0; by sequence model)
- Rickettsia prowazekii (strain Madrid E): murE (O05954; by sequence model)
- Rickettsia rickettsii: murE (Q9AKI7; by sequence model)
- Rickettsia typhi (strain ATCC VR-144 / Wilmington): murE (Q68WE2; by sequence model)
- Salmonella choleraesuis (strain SC-B67): murE (Q57TD5; by sequence model)
- Salmonella paratyphi A (strain ATCC 9150 / SARB42): murE (Q5PDH1; by sequence model)
- Salmonella typhi: murE (Q8Z9H3; by sequence model)
- Salmonella typhimurium (strain LT2 / SGSC1412 / ATCC 700720): murE (Q8ZRU7; by sequence model)
- Shigella flexneri: murE (Q83MG0; by sequence model)
- Sodalis glossinidius (strain morsitans): murE (Q2NVV6; by sequence model)
- Solibacter usitatus (strain Ellin6076): murE (Q01Q43; by sequence model)
- Streptomyces avermitilis (strain ATCC 31267 / DSM 46492 / JCM 5070 / NBRC 14893 / NCIMB 12804 / NRRL 8165 / MA-4680): murE (Q82AE1; by sequence model)
- Streptomyces coelicolor (strain ATCC BAA-471 / A3(2) / M145): murE (Q9S2W7; by sequence model)
- Synechococcus elongatus (strain ATCC 33912 / PCC 7942 / FACHB-805) (Anacystis nidulans R2): murE (Q31N55; by sequence model)
- Synechococcus sp. (strain CC9311): murE (Q0ICH2; by sequence model)
- Synechococcus sp. (strain WH7803): murE (A5GJA5; by sequence model)
- Synechocystis sp. (strain ATCC 27184 / PCC 6803 / Kazusa): murE (Q55469; by sequence model)
- Syntrophomonas wolfei subsp. wolfei (strain DSM 2245B / Goettingen): murE (Q0AYR3; by sequence model)
- Thermosynechococcus vestitus (strain NIES-2133 / IAM M-273 / BP-1): murE (Q8DJI4; by sequence model)
- Trichormus variabilis (strain ATCC 29413 / PCC 7937) (Anabaena variabilis): murE (Q3ME15; by sequence model)
- Vibrio cholerae serotype O1 (strain ATCC 39315 / El Tor Inaba N16961): murE (Q9X6N4; by sequence model)
- Vibrio parahaemolyticus serotype O3:K6 (strain RIMD 2210633): murE (Q87SG9; by sequence model)
- Vibrio vulnificus (strain CMCP6): murE (Q8DEK5; by sequence model)
- Vibrio vulnificus (strain YJ016): murE (Q7MNV6; by sequence model)
- Wigglesworthia glossinidia brevipalpis: murE (Q8D2Z1; by sequence model)
- Wolinella succinogenes (strain ATCC 29543 / DSM 1740 / CCUG 13145 / JCM 31913 / LMG 7466 / NCTC 11488 / FDC 602W) (Vibrio succinogenes): murE (Q7M8F9; by sequence model)
- Xanthomonas campestris pv. campestris (strain 8004): murE (Q4UQW6; by sequence model)
- Xanthomonas campestris pv. campestris (strain ATCC 33913 / DSM 3586 / NCPPB 528 / LMG 568 / P 25): murE (Q8PCK4; by sequence model)
- Xanthomonas citri pv. citri (strain 306): murE (Q8PPB2; by sequence model)
- Xanthomonas oryzae pv. oryzae (strain KACC10331 / KXO85): murE (Q5GW37; by sequence model)
- Xanthomonas oryzae pv. oryzae (strain MAFF 311018): murE (Q2NZB4; by sequence model)
- Xylella fastidiosa (strain 9a5c): murE (Q9PF85; by sequence model)
- Xylella fastidiosa (strain Temecula1 / ATCC 700964): murE (Q87AF5; by sequence model)
- Yersinia pestis: murE (Q8ZIF4; by sequence model)
- Zymomonas mobilis subsp. mobilis (strain ATCC 31821 / ZM4 / CP4): murE (Q9RNM2; by sequence model)

Literature: PMID:11699883, PMID:21491188, PMID:2269304, PMID:11124264, PMID:4967958

Enzyme classification: EC 6.3.2.13, UDP-N-acetylmuramoyl-L-alanyl-D-glutamate--2,6-diaminopimelate ligase
Gene Ontology function: GO:0008765 UDP-N-acetylmuramoylalanyl-D-glutamate-2,6-diaminopimelate ligase activity
Cross-references: EcoCyc UDP-NACMURALGLDAPLIG-RXN; MetaCyc UDP-NACMURALGLDAPLIG-RXN; KEGG R02788
Rhea entry RHEA:23676.
